Silybin
Danio rerio, Comparative Toxicogenomics Database, MeSH D000077385

Silybin results in decreased expression of mRNA:
- cebpa, fabp4a, pparg (PMID 25559859)

Effects on cell and tissue processes:
- Silybin results in decreased lipid biosynthetic process (PMID 25559859)
